Equation: progesterone + reduced [NADPH--hemoprotein reductase] + O2 = 21-hydroxyprogesterone + oxidized [NADPH--hemoprotein reductase] + H2O + H(+)
Left side:
- progesterone: CHEBI:17026; formula C21H30O2, charge 0; SMILES CC(=O)[C@H]1CC[C@H]2[C@@H]3CCC4=CC(=O)CC[C@]4(C)[C@H]3CC[C@]12C
- reduced [NADPH--hemoprotein reductase]: GENERIC:11964; reactive part FMNH2 (CHEBI:57618)
- O2 [dioxygen]: CHEBI:15379; formula O2, charge 0; SMILES O=O
Right side:
- 21-hydroxyprogesterone [11-deoxycorticosterone]: CHEBI:16973; formula C21H30O3, charge 0; SMILES C[C@]12CC[C@H]3[C@@H](CCC4=CC(=O)CC[C@@]43C)[C@@H]1CC[C@@H]2C(=O)CO
- oxidized [NADPH--hemoprotein reductase]: GENERIC:11965; reactive part FMN (CHEBI:58210)
- H2O [water]: CHEBI:15377; formula H2O, charge 0; SMILES O
- H(+) [hydron]: CHEBI:15378; formula H, charge 1; SMILES [H+]
Reaction SMILES (left to right): [H][C@@]12CCC3=CC(=O)CC[C@]3(C)[C@@]1([H])CC[C@]1(C)[C@@H](C(C)=O)CC[C@@]21[H].CC1=C(C)C=C2C(=C1)NC1=C(NC(=O)NC1=O)N2C[C@H](O)[C@H](O)[C@H](O)COP(=O)([O-])[O-].O=O>>[H][C@@]12CCC3=CC(=O)CC[C@]3(C)[C@@]1([H])CC[C@@]1(C)[C@@]2([H])CC[C@]1([H])C(=O)CO.CC1=C(C)C=C2C(=C1)/N=C1/C(=O)[N-]C(=O)N=C1N2C[C@H](O)[C@H](O)[C@H](O)COP(=O)([O-])[O-].[H]O[H].[H+]
Status: approved, chemically balanced.
Specific form of: a C21-steroid + reduced [NADPH--hemoprotein reductase] + O2 = a 21-hydroxy-C21-steroid + oxidized [NADPH--hemoprotein reductase] + H2O + H(+) (RHEA:65612)

Enzymes curated in Swiss-Prot (9 proteins, 9 organisms):
- Bos taurus (Bovine): CYP21 (P00191; physiological direction left-to-right; experimental; PMID:22262854, PMID:25855791)
- Homo sapiens (Human): CYP21A2 (P08686; physiological direction left-to-right; experimental; PMID:16984992, PMID:22014889, PMID:25855791, PMID:27721825)
- Rattus norvegicus (Rat): Cyp21 (Q64562; physiological direction left-to-right; experimental; PMID:9408081)
- Canis lupus (Gray wolf): CYP21 (Q2LCM1; by similarity)
- Canis lupus familiaris (Dog) (Canis familiaris): CYP21 (Q8WNW0; by similarity)
- Felis catus (Cat) (Felis silvestris catus): CYP21 (Q2LA60; by similarity)
- Lynx lynx (Eurasian lynx) (Felis lynx): CYP21 (Q2LA59; by similarity)
- Mus musculus (Mouse): Cyp21 (P03940; physiological direction left-to-right; by similarity)
- Sus scrofa (Pig): CYP21 (P15540; physiological direction left-to-right; by similarity)

Literature: PMID:13031650, PMID:16597434, PMID:25855791, PMID:13416221, PMID:6767716, PMID:14934270, PMID:14568563

Enzyme classification: EC 1.14.14.16, steroid 21-monooxygenase
Gene Ontology function: GO:0106309 progesterone 21-hydroxylase activity
Cross-references: MetaCyc RXN66-358; KEGG R02213
Rhea entry RHEA:50304.
